Pathway: D-galactonate degradation
Organism: Cronobacter sakazakii (strain ATCC BAA-894) (Enterobacter sakazakii)

Class: Carbohydrate acid metabolism

Sub-pathway: D-glyceraldehyde 3-phosphate and pyruvate from D-galactonate
Step 1 of 3: D-galactonate dehydratase, gene dgoD (ESA_03967), UniProt A7MN07, EC 4.2.1.6
  D-galactonate = 2-dehydro-3-deoxy-D-galactonate + H2O [RHEA:18649]
  Cofactors: Mg(2+)
  Function: Catalyzes the dehydration of D-galactonate to 2-keto-3-deoxy-D-galactonate.
  Evidence for the pathway: by sequence model
